Relations of Homo sapiens BAG2 in PhosphoSitePlus, through Pathway Commons

BAG2 has its phosphorylation controlled by MAPKAPK2 [PMID 15271996, 19651622, 20068231, 21406692, 24275569, 24670416 and 2 more].